# Pentetreotide (JAN/INN)
KEGG drug D01859
Also called: Pentetoreotide

[Properties]
- Formula: C63H87N13O19S2
- Exact mass: 1393.5683
- Mol weight: 1394.57

[Efficacy]
- Diagnostic aid

[Class]
- Hormonal agent
- DG01588  Somatostatin receptor agonist

[Classification]
- Drug groups > Hormonal agent > DG01588  Somatostatin receptor agonist

[Cross-references]
- CAS: 138661-02-6
- PubChem: 7848921
- ChEBI: 31975
- LigandBox: D01859
- NIKKAJI: J561.801K
